Gluconeogenesis in Chlamydia caviae (strain ATCC VR-813 / DSM 19441 / 03DC25 / GPIC) (Chlamydophila caviae)

Class: Carbohydrate biosynthesis

Member: Phosphoenolpyruvate carboxykinase [GTP], gene pckG (CCA_00916), UniProt Q821M4, EC 4.1.1.32
  oxaloacetate + GTP = phosphoenolpyruvate + GDP + CO2 [RHEA:10388]
  Cofactors: Mn(2+)
  Location: Cytoplasm
  Evidence for the pathway: by sequence model
Member: Glucose-6-phosphate isomerase, gene pgi (CCA_00736), UniProt Q822E7, EC 5.3.1.9
  alpha-D-glucose 6-phosphate = beta-D-fructose 6-phosphate [RHEA:11816]
  Location: Cytoplasm
  Evidence for the pathway: by sequence model
Member: Triosephosphate isomerase, gene tpiA (CCA_00308), UniProt Q823U7, EC 5.3.1.1
  D-glyceraldehyde 3-phosphate = dihydroxyacetone phosphate [RHEA:18585]
  Location: Cytoplasm
  Evidence for the pathway: by sequence model
